Glycan: IV3(Galb1-3GlcNAc)III3Fuc-nLc4-Cer
KEGG glycan G02897
Also called: (Gal)3 (Glc)1 (GlcNAc)2 (LFuc)1 (Cer)1

Properties:
- Mass: 1201.1 (Cer)
- Composition: (Gal)3 (Glc)1 (GlcNAc)2 (LFuc)1 (Cer)1

Cross-references:
- CCSD
- GlyTouCan: G63992GH
- JCGGDB: JCGG-STR024065
